MNXR143981: reaction in the MetaNetX namespace

Reaction: (R)-demethyl-4-deoxygadusol + S-adenosyl-L-methionine = (R)-4-deoxygadusol + S-adenosyl-L-homocysteine
Mass and charge balanced.
Compounds:
- (R)-demethyl-4-deoxygadusol (MNXM1100551; chebi:132139), C7H9O5, charge -1, SMILES O=C1C[C@@](O)(CO)CC([O-])=C1O
- S-adenosyl-L-methionine (MNXM1363767; chebi:59789), C15H23N6O5S, charge 1, SMILES C[S+](CC[C@H]([NH3+])C(=O)[O-])C[C@H]1O[C@@H](N2C=NC3=C2N=CN=C3N)[C@H](O)[C@@H]1O
- (R)-4-deoxygadusol (MNXM1100740; metacycM:CPD-18776), C8H12O5, charge 0, SMILES COC1=C(O)C[C@](O)(CO)CC1=O
- S-adenosyl-L-homocysteine (MNXM1102167; chebi:57856), C14H20N6O5S, charge 0, SMILES NC1=NC=NC2=C1N=CN2[C@@H]1O[C@H](CSCC[C@H]([NH3+])C(=O)[O-])[C@@H](O)[C@H]1O
EC numbers: 2.1.1

The same reaction in each source database:
- MetaCyc RXN-17366: S-adenosyl-L-methionine + (R)-demethyl-4-deoxygadusol => S-adenosyl-L-homocysteine + (R)-4-deoxygadusol + H+
- ModelSEED rxn46765: S-Adenosyl-L-methionine + (5R)-2,3,5-trihydroxy-5-(hydroxymethyl)cyclohex-2-en-1-one = S-Adenosyl-homocysteine + H+ + (R)-4-deoxygadusol
